# SEPTIN2
Organism: Homo sapiens

Complexes listed under this subunit:
SEPTIN2, SEPTIN8 [PDB; PDB:6upr]
SEPTIN2, SEPTIN11 [PDB; PDB:6upq]
SEPTIN2 x2 [PDB; PDB:2qa5, PDB:2qnr]
SEPT6/SEPT2: SEPTIN6, SEPTIN2 [PDB, SIGNOR; PDB:6upa]